Caption: Mitochondrial transfer pathways. (a) Mitochondria move through TNTs, which are made of F-actin and microtubules, and Miro with TRAKs/Milton link them to motor proteins to drive their movement along microtubules. TNF-α–mediated NF-κB signaling, ROS-activated PI3K/AKT/mTOR, and reduced MICAL2PV all boost mitochondrial transfer in TNTs. But excessive ROS can damage mitochondria. (b) Donor cells package mitochondria into EVs and release them into the extracellular space, where they are taken up by other cells through endocytosis. Higher ROS levels can promote EV-mediated mitochondrial transfer. (c) Cx43 forms gap junctions that mediate mitochondrial transfer, and transfer increases when ROS levels rise and cells face oxidative stress. (d) When mitochondria fail inside a cell, TMEM16F drives PS to the outer membrane, which promotes cell fusion so donor cells can transfer healthy mitochondria and restore function
Paper: From mitochondria to immune networks: new mesenchymal stem cell strategies to treat periodontitis. Xinyu Wang, et al. Stem Cell Res Ther. 2025;16(NA). PMC12395648, F2
Pathway figure: Mitochondrial transfer pathways
